Cdc73p/Paf1p complex
Organism: Saccharomyces cerevisiae S288C
Source: CYC2008 curated catalogue

Subunits:
1. CCR4
2. CDC73
3. CTR9
4. HPR1
5. LEO1
6. PAF1
7. RTF1

Method: Affinity Capture-Western,Affinity Capture-MS
References: PMID 11884586